Reaction: UDP-alpha-D-galactofuranose + n-Octyl-beta-D-Galf-(1->5)-beta-D-Galf <-> UDP + n-Octyl-beta-D-Galf-(1->6)-beta-D-Galf-(1->5)-beta-D-Galf (SABIO-RK)

Mycobacterium tuberculosis: galactofuranosylgalactofuranosylrhamnosyl-N-acetylglucosaminyl-diphospho-decaprenol beta-1,5/1,6-galactofuranosyltransferase (EC 2.4.1.288), glfT2 (O53585). Source: Expression, purification and characterisation of soluble GlfT and the identification of a novel galactofuranosyltransferase Rv3782 involved in priming GlfT-mediated galactan polymerisation in Mycobacterium tuberculosis (PMID 18248822).
  UDP-alpha-D-galactofuranose + n-Octyl-beta-D-Galf-(1->5)-beta-D-Galf => UDP + n-Octyl-beta-D-Galf-(1->6)-beta-D-Galf-(1->5)-beta-D-Galf